Pathway figure: Network pathway analysis of up-regulated genes in the gene category immune response
Paper: Abnormal networks of immune response-related molecules in bone marrow cells from patients with rheumatoid arthritis as revealed by DNA microarray analysis. Hooi-Ming Lee, et al. Arthritis Res Ther. 2011;13(3):R89-R89. PMC3218904, F1
Candidate Homo sapiens genes, from OCR of the figure and alias matching: ENTPD1, CXCR4, TAPBP, LILRA2, HLA-F, PTPN6, HLA-E, ANXA11, SLC16A6, CES2, SBNO2, LGALS3, DGKD, CLEC4E, XPNPEP2, HNF4A, ETNK2, DNAJC14, KCNC3, PARP4, GSTCD, MDFI, ATN1, CBFA2T3, APH1A, HERC3
Candidate Mus musculus genes, from OCR of the figure and alias matching: Entpd1, Cxcr4, tor, Tapbp, Ptpn6, Anxa11, Slc16a6, Sbno2, Lgals3, Dgkd, Clec4e, Xpnpep2, Klre1, Hnf4a, Etnk2, Dnajc14, Kcnc3, Parp4, Gstcd, Mdfi, Igtp, Atn1, Cbfa2t3, Aph1a, Herc3

Caption: Network pathway analysis of up-regulated genes in the gene category immune response. (a to d) Four different networks constructed by the 56 up-regulated genes. Genes and gene products are represented as individual nodes whose shapes represent the functional class of the gene products. The biologic relation between two nodes is represented as an edge (line). All edges are supported by at least one reference from the Ingenuity Pathways Knowledge Base (IPKB). Genes in colored nodes are overexpressed. Genes in uncolored nodes are not, but are depicted by the computationally generated networks on the basis of evidence stored in the IPKB indicating a strong biologic relevance to that network.
